UDP-N-acetylmuramoyl-L-alanyl-D-glutamate (cpd00525) in ModelSEED biochemistry

formula C28H39N5O23P2, charge -4, mass 875.0; SMILES CC(=O)N[C@H]1[C@@H](OP(=O)([O-])OP(=O)([O-])OC[C@H]2O[C@@H](n3ccc(=O)[nH]c3=O)[C@H](O)[C@@H]2O)O[C@H](CO)[C@@H](O)[C@@H]1O[C@H](C)C(=O)N[C@@H](C)C(=O)N[C@H](CCC(=O)[O-])C(=O)[O-]; InChIKey OJZCATPXPWFLHF-HPUCEMLMSA-J

Synonyms: UDP-MurNAc-L-ala-D-Glu; UDP-N-acetyl-alpha-D-muramoyl-L-alanyl-D-glutamate; UDP-N-acetylmuramoyl-L-alanyl-D-glutamate tetraanion; uridine 5'-(3-{2-acetamido-2-deoxy-3-O-[(2R)-1-{[(2S)-1-D-glutamato-1-oxopropan-2-yl]amino}-1-oxopropan-2-yl]-D-glucopyranosyl} diphosphate)

KEGG C00692; MetaCyc UDP-AA-GLUTAMATE; ChEBI 83900; BiGG uamag

Formed in:
- ATP + D-Glutamate + UDP-N-acetylmuramoyl-L-alanine <=> ADP + Phosphate + H+ + UDP-N-acetylmuramoyl-L-alanyl-D-glutamate (rxn02008, EC 6.3.2.9)
- ATP + D-Glutamate + UDP-N-acetylmuramoyl-L-alanine => H2O + ADP + Phosphate + UDP-N-acetylmuramoyl-L-alanyl-D-glutamate (rxn11252)
- H2O + ATP + UDP-N-acetyl-alpha-D-muramoyl-L-alanyl-L-glutamate => PPi + AMP + H+ + UDP-N-acetylmuramoyl-L-alanyl-D-glutamate (rxn41387, EC 5.1.1.e)
Consumed in:
- ATP + L-Lysine + UDP-N-acetylmuramoyl-L-alanyl-D-glutamate <=> ADP + Phosphate + H+ + UDP-N-acetylmuramoyl-L-alanyl-D-glutamyl-L-lysine (rxn02009, EC 6.3.2.7)
- ATP + L-Lysine + UDP-N-acetylmuramoyl-L-alanyl-D-glutamate <=> ADP + Phosphate + H+ + UDP-N-acetylmuramoyl-L-alanyl-gamma-D-glutamyl-L-lysine (rxn02010, EC 6.3.2.7)
- ATP + meso-2,6-Diaminopimelate + UDP-N-acetylmuramoyl-L-alanyl-D-glutamate <=> ADP + Phosphate + H+ + UDP-N-acetylmuramoyl-L-alanyl-D-gamma-glutamyl-meso-2-6-diaminopimelate (rxn02011, EC 6.3.2.13)
- ATP + L-Lysine + UDP-N-acetylmuramoyl-L-alanyl-D-glutamate => H2O + ADP + Phosphate + UDP-N-acetylmuramoyl-L-alanyl-D-glutamyl-L-lysine (rxn11253)
- ATP + UDP-N-acetylmuramoyl-L-alanyl-D-glutamate + D-Lysine <=> ADP + Phosphate + H+ + UDP-N-acetylmuramoyl-L-alanyl-D-glutamyl-D-lysine (rxn16438, EC 6.3.2.37)
- ATP + UDP-N-acetylmuramoyl-L-alanyl-D-glutamate + D-Lysine <=> ADP + Phosphate + H+ + UDP-N-acetylmuramoyl-L-alanyl-gamma-D-glutamyl-D-lysine (rxn22343, EC 6.3.2.37)